# Nitrazepam (JP19/USAN/INN)
KEGG drug D00531
Also called: Benzalin (TN); Nitrazepam (TN)

## Properties
  Formula: C15H11N3O3
  Exact mass: 281.0800
  Mol weight: 281.27

## Efficacy
  Anticonvulsant, Sedative-hypnotic

## Pathways of the targets
  Neuroactive ligand-receptor interaction (hsa04080)
  GABAergic synapse (hsa04727)

## Class
  Neuropsychiatric agent
  DG01835  Benzodiazepine sedative-hypnotics
  DG03202  Hypnotic
  DG01567  GABA-A receptor agonist
  DG03199  Antiepileptic agent
  DG02036  Benzodiazepine derivative, antiepileptic

## Classification
  Anatomical Therapeutic Chemical (ATC) classification > N NERVOUS SYSTEM > N05 PSYCHOLEPTICS > N05C HYPNOTICS AND SEDATIVES > N05CD Benzodiazepine derivatives > N05CD02 Nitrazepam
  Therapeutic category of drugs in Japan > 1  Agents affecting nervous system and sensory organs > 11  Agents affecting central nervous system > 112  Hypnotics and sedatives, anxiolytics > 1124  Benzodiazepins
  Therapeutic category of drugs in Japan > 1  Agents affecting nervous system and sensory organs > 11  Agents affecting central nervous system > 113  Antiepileptics > 1139  Others
  Drug groups > Neuropsychiatric agent > DG01835  Benzodiazepine sedative-hypnotics
  Drug groups > Neuropsychiatric agent > DG03202  Hypnotic
  Drug groups > Neuropsychiatric agent > DG01567  GABA-A receptor agonist
  Drug groups > Neuropsychiatric agent > DG03199  Antiepileptic agent > DG02036  Benzodiazepine derivative, antiepileptic
  Target-based classification of drugs > Ion channels > Ligand-gated ion channels > GABA (ionotropic) > GABR
  Drugs listed in the Japanese Pharmacopoeia > Chemicals
  Narcotics and psychotropics in Japan [br08308.html] > Psychotropics by Control Act Article 2 Table 31 (10 substances)

## Comment
  Benzodiazepine derivative
  Same as: C07487
  Therapeutic category: 1124 1139
  ATC code: N05CD02
  Product: D00531<JP>

## Cross-references
  CAS: 146-22-5
  PubChem: 7847597
  ChEBI: 7581
  LigandBox: D00531
  J-GLOBAL: J2.956D
